NAPSA: pathway-derived functional interactions
Reactome functional interaction network. Organism: Homo sapiens.

NAPSA acts on [catalysis] SFTPB, SFTPC.